gjb8 (ZFIN:ZDB-GENE-040406-1)
Organism: Danio rerio
Type: Gene Ontology causal activity model

Annotated activities:
- gjb8 has gap junction channel activity [PMID 20737512]
- gjb8 acts causally upstream of or within inner ear development [PMID 24811980]